Relations of Homo sapiens ADORA2B in Comparative Toxicogenomics Database, through Pathway Commons
This database curates links between chemicals and genes. Its gene-to-gene pairs are inferred by rule, often only because both genes are linked to the same chemical, so the cited papers may not show a direct effect.

ADORA2B controls expression of HSD11B2 [PMID 22701600].
ADORA2B has its expression controlled by ESR2 [PMID 19059307]; INS [PMID 28628672]; NOG [PMID 27188386]; TGFB1 [PMID 30165855].
ADORA2B is affected by 1-chloro-2,4-dinitrobenzene [PMID 16314067]; 17beta-estradiol [PMID 20404318, 30165855, 31614463]; 2,3,7,8-tetrachlorodibenzodioxine [PMID 19684285]; 3-isobutyl-1-methyl-7H-xanthine [PMID 28628672]; 4-tert-butylphenol [PMID 10571726]; CGP 52608 [PMID 28238834]; DPCPX; MeIQx [PMID 20816883]; N(alpha)-methyl-L-tryptophan [PMID 31054353]; S-(1,2-dichlorovinyl)-L-cysteine [PMID 35811015]; Tungsten carbide [PMID 18078969]; aflatoxin B1 [PMID 20106945, 22100608, 32234424]; all-trans-retinoic acid [PMID 23724009]; benzo[a]pyrene [PMID 20064835, 20106945, 21632981, 22316170, 23735875, 26238291 and 2 more]; benzo[a]pyrene diol epoxide I [PMID 20382639]; bisphenol A [PMID 28628672, 31601247]; butan-1-ol [PMID 29432896]; cadmium atom [PMID 21172416]; calcitriol [PMID 21592394]; cisplatin [PMID 27392435]; cobalt atom [PMID 18078969]; copper(II) sulfate [PMID 19549813]; crocidolite asbestos [PMID 17331233]; cycloheximide [PMID 19684285]; cyclosporin A [PMID 20106945].
ADORA2B is affected by dexamethasone [PMID 28628672]; diazinon [PMID 22964155]; diquat [PMID 21172416, 36851058]; dorsomorphin [PMID 27188386]; entinostat [PMID 26272509, 27188386]; formaldehyde [PMID 20655997]; indometacin [PMID 28628672]; isobutanol [PMID 29432896]; lead(0) [PMID 28903495]; lipopolysaccharide [PMID 20067761, 35811015]; methotrexate [PMID 22682496]; nickel atom [PMID 25583101]; nickel sulfate [PMID 16314067]; nitrogen dioxide [PMID 29935799]; paracetamol [PMID 29067470, 33387578]; phenobarbital [PMID 19159669]; raloxifene hydrochloride [PMID 19059307]; rotenone [PMID 29955902]; sulforaphane [PMID 31838189]; sunitinib [PMID 31533062]; tamoxifen [PMID 19059307]; temozolomide [PMID 31758290]; tert-butyl hydroperoxide [PMID 15336504]; testosterone [PMID 21592394]; tunicamycin [PMID 22378314].
ADORA2B is affected by valproic acid [PMID 24383497, 26272509, 27188386, 29154799].
ADORA2B is in a complex with RORA.